bromadiolone
Xenopus laevis, Comparative Toxicogenomics Database, MeSH C021636

Interactions in context:
- bromadiolone inhibits the reaction [[6-fluorotestosterone co-treated with Norgestrel] binds to and results in increased activity of AR.L protein] (PMID 33049310)
- bromadiolone binds to and results in decreased activity of THRA.L protein (PMID 33049310)
